Tumour-innervating nociceptor neurons promote immunosuppression
Neuro-immune cross-talk in cancer. Moran Amit, et al. Nat Rev Cancer. 2025 Aug;25(8). PMC13142818, F1

a, In oral melanoma and head and neck tumours, reactive oxygen species (ROS) produced within malignant cells lead to the phosphorylation of JUN, activating the transcription of nerve growth factor (NGF). NGF is then secreted and binds to its receptor tropomyosin receptor kinase A (TRKA) on tumour-innervating nociceptor neurons, promoting peri-tumoural neurogenesis, increased transcription of calcitonin-related polypeptide-α (CALCA; the gene encoding calcitonin gene-related peptide (CGRP)) and secretion of CGRP. CGRP then binds to the receptor activity-modifying protein 1 (RAMP1)–calcitonin gene-related peptide type 1 receptor (CALCRL) receptor complex on malignant cells, promoting tumour growth and cytoprotective autophagy via the mTOR–Raptor pathway. Blocking the CGRP–RAMP1 axis using the US Food and Drug Administration (FDA)-approved drug rimegepant reverses these effects77. b, Melanoma cells secrete the neuron-activating molecule secretory leukocyte protease inhibitor (SLPI), which leads to the release of CGRP. CGRP, in turn, activates RAMP1 on CD8+ T cells, driving the exhaustion of effector T cells, as evidenced by the upregulation of immune checkpoint molecules such as PD1, lymphocyte-activation gene 3 (LAG3) and T cell immunoglobulin mucin receptor 3 (TIM3)64,71. c, In melanoma, sensory/sympathetic denervation (SSD) recruits both CD4+ and CD8+ T cells, promoting the formation of tertiary lymphoid structures (TLS) and enhancing antitumour immunity63. Intratumoural high endothelial venules are specialized blood vessels resembling those found in lymphoid organs, and have a crucial role in facilitating lymphocyte infiltration into the tumour microenvironment (TME). SSD promotes the generation of intratumoural high endothelial venules, thereby increasing the trafficking of inflammatory effector T cells to the tumour. Collectively, these events foster the emergence of structures similar to TLS in the TME, resulting in more durable antitumour immune responses. d, In breast cancer, substance P interacts with its receptor neurokinin 1 receptor (NK1R) to stimulate cancer cell proliferation and lymph node metastasis. Apoptotic NK1Rhigh cancer cells release single-stranded RNA, which activates Toll-like receptor 7 (TLR7) on other malignant cells and, in turn, induces a pro-metastatic gene profile leading to growth and metastasis, leading to decreased survival83. The NK1R inhibitor aprepitant can reverse these effects. Neuro-targeted therapies — including RAMP1 antagonists (for example, rimegepant or BIBN4096 (also known as olcegepant)), neuron silencing agents (for example, the quaternary (lidocaine-derived) local anaesthetic QX-314, botulinum neurotoxin type A (BoNT/A) and NK1R inhibitors (aprepitant)) — show promise in reducing cancer-induced neuro-immune interactions, curbing tumour growth and metastasis while improving survival outcomes (panels b and d). IFNγ, interferon-γ

Possible Homo sapiens genes, matched automatically to the figure's text: CD4, IFNG, NGF, JUN, RAMP1, MTOR, SLPI, SSD, CALCRL, LAG3, TLR7
